Type: protein
Organism: Homo sapiens

Targets:
1. [this protein] up-regulates the quantity of DLG4 by post transcriptional regulation. PMID 32118033
2. [this protein] up-regulates the quantity of SHANK1 by post transcriptional regulation. PMID 32118033

Regulator: FMR1
Identifier: Q06787
Protein name: Fragile X messenger ribonucleoprotein 1